# D-lactate dehydrogenase

Organism: Saccharomyces cerevisiae S288C

## Subunits
D-lactate dehydrogenase 1 (DLD1, UniProt P32891), EC 1.1.2.4. Catalyzes the stereospecific oxidation of D-lactate to pyruvate.
D-lactate dehydrogenase 2 (DLD2, UniProt P46681), EC 1.1.2.4. In addition to its enzymatic role it could play an important role in the yeast cell morphology.
D-lactate dehydrogenase 3 (DLD3, UniProt P39976), EC 1.1.2.4

## Reactions catalysed
D-Lactic acid + 2 ferricytochrome c => Pyruvic acid + 2 ferrocytochrome c + 2 Hydrogen Ion